MazF, ChpB, PemK and YdcE are endoribonuclease that inactivate cellular mRNAs by cleaving them at specific sites.
MazE, ChpS, PemI and YdcD are labile inhibitors of the corresponding endonucleases.
Because the inhibitors ("anittoxins") are labile, they must be constantly expressed, or their corresponding endonuclease ("toxin") will kill the cell.

ChpB is also called ChpBK
ChpS is also called ChpBI (and was originally published as ChpA)

Literature:
The Bacillus subtilis ydcDE operon encodes an endoribonuclease of the MazF/PemK family and its inhibitor. Pellegrini O Molecular microbiology 2005 Jun, PMID 15882409
The discovery of mRNA interferases: implication in bacterial physiology and application to biotechnology. Inouye M Journal of cellular physiology 2006 Dec, PMID 17001682
Ribonucleases in bacterial toxin-antitoxin systems. Cook GM Biochimica et biophysica acta 2013 Jun-Jul23454553

These are the curators' notes on the SEED subsystem MazEF toxin-antitoxing (programmed cell death) system.